Relations of Homo sapiens ZBTB37 in Comparative Toxicogenomics Database, through Pathway Commons

ZBTB37 is affected by FR900359 [PMID 37730182]; Resveratrol [PMID 23557933]; aristolochic acid A [PMID 33212167]; cadmium atom [PMID 35301059]; leflunomide [PMID 28988120]; perfluorooctanoic acid [PMID 36326898]; resorcinol [PMID 22623647]; silicon dioxide [PMID 25895662]; urethane [PMID 28818685]; valproic acid [PMID 29154799].